MNXR134443: N-hydroxy-L-tyrosine,NADPH:oxygen oxidoreductase (N-hydroxylating)

Reaction: H(+) (MNXM1) + N-hydroxy-L-tyrosine (MNXM731390) + O2 (MNXM735438) + NADPH (MNXM738702) = N,N-dihydroxy-L-tyrosine (MNXM2136) + NADP(+) (MNXM5) + H2O (WATER)
Mass and charge balanced.
Compounds:
- H(+) (MNXM1; mnx:PROTON), H, charge 1, SMILES [H+]
- N-hydroxy-L-tyrosine (MNXM731390; chebi:58547), C9H10NO4, charge -1, SMILES O=C([O-])[C@H](CC1=CC=C(O)C=C1)NO
- O2 (MNXM735438; chebi:15379), O2, charge 0, SMILES O=O
- NADPH (MNXM738702; chebi:57783), C21H26N7O17P3, charge -4, SMILES NC(=O)C1=CN([C@@H]2O[C@H](COP(=O)([O-])OP(=O)([O-])OC[C@H]3O[C@@H](N4C=NC5=C4N=CN=C5N)[C@H](OP(=O)([O-])[O-])[C@@H]3O)[C@@H](O)[C@H]2O)C=CC1
- N,N-dihydroxy-L-tyrosine (MNXM2136; chebi:57270), C9H10NO5, charge -1, SMILES O=C([O-])[C@H](CC1=CC=C(O)C=C1)N(O)O
- NADP(+) (MNXM5; chebi:58349), C21H25N7O17P3, charge -3, SMILES NC(=O)C1=CC=C[N+]([C@@H]2O[C@H](COP(=O)([O-])OP(=O)([O-])OC[C@H]3O[C@@H](N4C=NC5=C4N=CN=C5N)[C@H](OP(=O)([O-])[O-])[C@@H]3O)[C@@H](O)[C@H]2O)=C1
- H2O (WATER; mnx:WATER), H2O, charge 0, SMILES [H]O[H]
EC numbers: 1.14.13.41 (Transferred entry: 1.14.14.36)

The same reaction in each source database:
- ModelSEED rxn03082 (N-hydroxy-L-tyrosine,NADPH:oxygen oxidoreductase (N-hydroxylating); CYP79A1; L-tyrosine,NADPH:oxygen oxidoreductase (N-hydroxylating); R04460; tyrosine N-hydroxylase; tyrosine N-monooxygenase): NADPH + O2 + H+ + N-Hydroxy-L-tyrosine = H2O + NADP + N,N-Dihydroxy-L-tyrosine
- ModelSEED rxn24420 (CYP79A1; L-tyrosine,NADPH:oxygen oxidoreductase (N-hydroxylating); N-hydroxy-L-tyrosine,NADPH:oxygen oxidoreductase (N-hydroxylating); RXN-7748.e; tyrosine N-hydroxylase; tyrosine N-monooxygenase): NADPH + O2 + H+ + N-Hydroxy-L-tyrosine = H2O + NADP + N,N-Dihydroxy-L-tyrosine
- ModelSEED rxn28364 (CYP79A1; L-tyrosine,NADPH:oxygen oxidoreductase (N-hydroxylating); N-hydroxy-L-tyrosine,NADPH:oxygen oxidoreductase (N-hydroxylating); RXN-7748.d; tyrosine N-hydroxylase; tyrosine N-monooxygenase): NADPH + O2 + H+ + N-Hydroxy-L-tyrosine = H2O + NADP + N,N-Dihydroxy-L-tyrosine
- ModelSEED rxn32509 (N-hydroxy-L-tyrosine,NADPH:oxygen oxidoreductase (N-hydroxylating); CYP79A1; L-tyrosine,NADPH:oxygen oxidoreductase (N-hydroxylating); rxn1283_m; tyrosine N-hydroxylase; tyrosine N-monooxygenase): NADPH + O2 + H+ + N-Hydroxy-L-tyrosine = H2O + NADP + N,N-Dihydroxy-L-tyrosine
